Caption: The cycle showing hydrolysis and re-esterification is shown as a summary.
Paper: New appreciation for an old pathway: the Lands Cycle moves into new arenas in health and disease. Valerie B. O'Donnell. Biochem Soc Trans. 2022 Feb 28;50(1):1-11. PMC9022965, F1
Pathway figure: Lands Pathway showing remodelling of PC fatty acyl composition
